Tmem256 (MGI:MGI:1916436)
GO-CAM causal activity model. Organism: Mus musculus.

Annotated activities:
- Tmem256 has no recorded biological process [GO_REF:0000015]
- Tmem256 has no recorded molecular function [GO_REF:0000015]
Other statements:
- Tmem256 (located in mitochondrial inner membrane) [PMID 12865426]